Candidate Homo sapiens genes, from OCR of the figure and alias matching: TNFSF11, SLC39A4, NFKB1

Caption: ZIP4 knockdown in pancreatic cancer could regulate the bone metabolism and structure via the RANK/RANKL pathway.
Paper: ZIP4 silencing improves bone loss in pancreatic cancer. Qiang Zhang, et al. Oncotarget. 2015 Sep 22;6(28):26041-26051. PMC4694884, F6
Pathway figure: ZIP4 silencing improves bone loss in pancreatic cancer
